Pharmacomechanical coupling of smooth muscle contraction via the Gi/o–PLC B2 pathway
Pharmacological insights into Arthrospira platensis (Oscillatoriaceae): Ethnopharmacology, mechanisms, and therapeutic potential in smooth muscle disorders. Anderson Fellyp Avelino Diniz, et al. Front Pharmacol. 2025;16(NA). PMC12611896, F5

Pharmacomechanical coupling of smooth muscle contraction via the Gi/o–PLC β2 pathway. (1) In some types of smooth muscle, such as uterine, agonists such as acetylcholine bind to M2 receptors, triggering a conformational change that recruits Gi or Go proteins, exchanging GDP for GTP and dissociating the α-GTP subunit from the βγ dimer. (2–3) The α-GTP subunit inhibits adenylyl cyclase (AC), (4) reducing cytosolic cAMP levels. (5–6) The βγ dimer activates phospholipase C β2 (PLC β2), (7) which hydrolyzes PIP2 into IP3 and DAG. (8–9) IP3 activates IP3R on the SR, releasing Ca2+. (10–11) Ca2+ also activates RyR, amplifying cytosolic Ca2+ concentration. (12) Ca2+ binds PKC, which is then activated by DAG at the membrane. (13) PKC phosphorylates CaV channels, (14) enhancing Ca2+ influx. (15) The rise in [Ca2+]c forms the Ca2+–CaM complex, which activates MLCK. (16) leading to phosphorylation of myosin light chains and muscle contraction
